Organism: Chlamydia trachomatis serovar L2b (strain UCH-1/proctitis)

Sub-pathway: lipid IV(A) from (3R)-3-hydroxytetradecanoyl-[acyl-carrier-protein] and UDP-N-acetyl-alpha-D-glucosamine
Step 1 of 6: Acyl-[acyl-carrier-protein]--UDP-N-acetylglucosamine O-acyltransferase, gene lpxA (CTLon_0788), UniProt B0B9Y4, EC 2.3.1.129
  a (3R)-hydroxyacyl-[ACP] + UDP-N-acetyl-alpha-D-glucosamine = a UDP-3-O-[(3R)-3-hydroxyacyl]-N-acetyl-alpha-D-glucosamine + holo-[ACP] [RHEA:67812]
  Location: Cytoplasm
  Function: Involved in the biosynthesis of lipid A, a phosphorylated glycolipid that anchors the lipopolysaccharide to the outer membrane of the cell.
  Evidence for the pathway: by sequence model
Step 2 of 6: UDP-3-O-acyl-N-acetylglucosamine deacetylase, gene lpxC (CTLon_0790), UniProt B0B9Y6, EC 3.5.1.108
  a UDP-3-O-[(3R)-3-hydroxyacyl]-N-acetyl-alpha-D-glucosamine + H2O = a UDP-3-O-[(3R)-3-hydroxyacyl]-alpha-D-glucosamine + acetate [RHEA:67816]
  Cofactors: Zn(2+)
  Function: Catalyzes the hydrolysis of UDP-3-O-myristoyl-N-acetylglucosamine to form UDP-3-O-myristoylglucosamine and acetate, the committed step in lipid A biosynthesis.
  Evidence for the pathway: by sequence model

Pathway: lipid IV(A) biosynthesis (glycolipid biosynthesis) in Chlamydia trachomatis serovar L2b (strain UCH-1/proctitis).
